Reactions recorded in HMDB (Homo sapiens)

(1S,16R)-5,7,10,11-tetrahydroxy-8,8,10,12,16-pentamethyl-3-[1-(2-methyl-1,3-thiazol-4-yl)prop-1-en-2-yl]-17-oxa-4-azabicyclo[14.1.0]heptadec-4-en-9-one = [(16R)-5,10,11-trihydroxy-8,8,10,12,16-pentamethyl-3-[1-(2-methyl-1,3-thiazol-4-yl)prop-1-en-2-yl]-9-oxo-17-oxa-4-azabicyclo[14.1.0]heptadec-4-en-7-yl]oxidanesulfonic acid
(1S,16R)-5,7,11,12-tetrahydroxy-8,8,10,12,16-pentamethyl-3-[1-(2-methyl-1,3-thiazol-4-yl)prop-1-en-2-yl]-17-oxa-4-azabicyclo[14.1.0]heptadec-4-en-9-one = 3,4,5-trihydroxy-6-{[(16R)-5,7,11-trihydroxy-8,8,10,12,16-pentamethyl-3-[1-(2-methyl-1,3-thiazol-4-yl)prop-1-en-2-yl]-9-oxo-17-oxa-4-azabicyclo[14.1.0]heptadec-4-en-12-yl]oxy}oxane-2-carboxylic acid
(1S,16R)-5,7,11,12-tetrahydroxy-8,8,10,12,16-pentamethyl-3-[1-(2-methyl-1,3-thiazol-4-yl)prop-1-en-2-yl]-17-oxa-4-azabicyclo[14.1.0]heptadec-4-en-9-one = 3,4,5-trihydroxy-6-{[(16S)-5,7,12-trihydroxy-8,8,10,12,16-pentamethyl-3-[1-(2-methyl-1,3-thiazol-4-yl)prop-1-en-2-yl]-9-oxo-17-oxa-4-azabicyclo[14.1.0]heptadec-4-en-11-yl]oxy}oxane-2-carboxylic acid
(1S,16R)-5,7,11,12-tetrahydroxy-8,8,10,12,16-pentamethyl-3-[1-(2-methyl-1,3-thiazol-4-yl)prop-1-en-2-yl]-17-oxa-4-azabicyclo[14.1.0]heptadec-4-en-9-one = 3,4,5-trihydroxy-6-{[(16R)-5,11,12-trihydroxy-8,8,10,12,16-pentamethyl-3-[1-(2-methyl-1,3-thiazol-4-yl)prop-1-en-2-yl]-9-oxo-17-oxa-4-azabicyclo[14.1.0]heptadec-4-en-7-yl]oxy}oxane-2-carboxylic acid
(1S,16R)-5,7,11,12-tetrahydroxy-8,8,10,12,16-pentamethyl-3-[1-(2-methyl-1,3-thiazol-4-yl)prop-1-en-2-yl]-17-oxa-4-azabicyclo[14.1.0]heptadec-4-en-9-one = 2-amino-4-({1-[(carboxymethyl)-C-hydroxycarbonimidoyl]-2-{[(5R)-5,9,10,14,16-pentahydroxy-5,9,11,13,13-pentamethyl-2-[1-(2-methyl-1,3-thiazol-4-yl)prop-1-en-2-yl]-12-oxo-1-azacyclohexadec-1(16)-en-4-yl]sulfanyl}ethyl}-C-hydroxycarbonimidoyl)butanoic acid
(1S,16R)-5,7,11,12-tetrahydroxy-8,8,10,12,16-pentamethyl-3-[1-(2-methyl-1,3-thiazol-4-yl)prop-1-en-2-yl]-17-oxa-4-azabicyclo[14.1.0]heptadec-4-en-9-one = 2-amino-4-({1-[(carboxymethyl)-C-hydroxycarbonimidoyl]-2-({4,9,10,14,16-pentahydroxy-5,9,11,13,13-pentamethyl-2-[1-(2-methyl-1,3-thiazol-4-yl)prop-1-en-2-yl]-12-oxo-1-azacyclohexadec-1(16)-en-5-yl}sulfanyl)ethyl}-C-hydroxycarbonimidoyl)butanoic acid
(1S,16R)-5,7,11,12-tetrahydroxy-8,8,10,12,16-pentamethyl-3-[1-(2-methyl-1,3-thiazol-4-yl)prop-1-en-2-yl]-17-oxa-4-azabicyclo[14.1.0]heptadec-4-en-9-one = [(16R)-5,7,12-trihydroxy-8,8,10,12,16-pentamethyl-3-[1-(2-methyl-1,3-thiazol-4-yl)prop-1-en-2-yl]-9-oxo-17-oxa-4-azabicyclo[14.1.0]heptadec-4-en-11-yl]oxidanesulfonic acid
(1S,16R)-5,7,11,12-tetrahydroxy-8,8,10,12,16-pentamethyl-3-[1-(2-methyl-1,3-thiazol-4-yl)prop-1-en-2-yl]-17-oxa-4-azabicyclo[14.1.0]heptadec-4-en-9-one = [(16R)-5,11,12-trihydroxy-8,8,10,12,16-pentamethyl-3-[1-(2-methyl-1,3-thiazol-4-yl)prop-1-en-2-yl]-9-oxo-17-oxa-4-azabicyclo[14.1.0]heptadec-4-en-7-yl]oxidanesulfonic acid
(1S,16R)-5,7,11-trihydroxy-3-{1-[2-(hydroxymethyl)-1,3-thiazol-4-yl]prop-1-en-2-yl}-8,8,10,12,16-pentamethyl-17-oxa-4-azabicyclo[14.1.0]heptadec-4-en-9-one = 3,4,5-trihydroxy-6-[(4-{2-[(16R)-5,7,11-trihydroxy-8,8,10,12,16-pentamethyl-9-oxo-17-oxa-4-azabicyclo[14.1.0]heptadec-4-en-3-yl]prop-1-en-1-yl}-1,3-thiazol-2-yl)methoxy]oxane-2-carboxylic acid
(1S,16R)-5,7,11-trihydroxy-3-{1-[2-(hydroxymethyl)-1,3-thiazol-4-yl]prop-1-en-2-yl}-8,8,10,12,16-pentamethyl-17-oxa-4-azabicyclo[14.1.0]heptadec-4-en-9-one = 6-{[(16S)-5,7-dihydroxy-3-{1-[2-(hydroxymethyl)-1,3-thiazol-4-yl]prop-1-en-2-yl}-8,8,10,12,16-pentamethyl-9-oxo-17-oxa-4-azabicyclo[14.1.0]heptadec-4-en-11-yl]oxy}-3,4,5-trihydroxyoxane-2-carboxylic acid
(1S,16R)-5,7,11-trihydroxy-3-{1-[2-(hydroxymethyl)-1,3-thiazol-4-yl]prop-1-en-2-yl}-8,8,10,12,16-pentamethyl-17-oxa-4-azabicyclo[14.1.0]heptadec-4-en-9-one = 6-{[(16R)-5,11-dihydroxy-3-{1-[2-(hydroxymethyl)-1,3-thiazol-4-yl]prop-1-en-2-yl}-8,8,10,12,16-pentamethyl-9-oxo-17-oxa-4-azabicyclo[14.1.0]heptadec-4-en-7-yl]oxy}-3,4,5-trihydroxyoxane-2-carboxylic acid
(1S,16R)-5,7,11-trihydroxy-3-{1-[2-(hydroxymethyl)-1,3-thiazol-4-yl]prop-1-en-2-yl}-8,8,10,12,16-pentamethyl-17-oxa-4-azabicyclo[14.1.0]heptadec-4-en-9-one = [(4-{2-[(16R)-5,7,11-trihydroxy-8,8,10,12,16-pentamethyl-9-oxo-17-oxa-4-azabicyclo[14.1.0]heptadec-4-en-3-yl]prop-1-en-1-yl}-1,3-thiazol-2-yl)methoxy]sulfonic acid
(1S,16R)-5,7,11-trihydroxy-3-{1-[2-(hydroxymethyl)-1,3-thiazol-4-yl]prop-1-en-2-yl}-8,8,10,12,16-pentamethyl-17-oxa-4-azabicyclo[14.1.0]heptadec-4-en-9-one = [(16R)-5,7-dihydroxy-3-{1-[2-(hydroxymethyl)-1,3-thiazol-4-yl]prop-1-en-2-yl}-8,8,10,12,16-pentamethyl-9-oxo-17-oxa-4-azabicyclo[14.1.0]heptadec-4-en-11-yl]oxidanesulfonic acid
(1S,16R)-5,7,11-trihydroxy-3-{1-[2-(hydroxymethyl)-1,3-thiazol-4-yl]prop-1-en-2-yl}-8,8,10,12,16-pentamethyl-17-oxa-4-azabicyclo[14.1.0]heptadec-4-en-9-one = [(16R)-5,11-dihydroxy-3-{1-[2-(hydroxymethyl)-1,3-thiazol-4-yl]prop-1-en-2-yl}-8,8,10,12,16-pentamethyl-9-oxo-17-oxa-4-azabicyclo[14.1.0]heptadec-4-en-7-yl]oxidanesulfonic acid
(1S,16R)-5,7,11-trihydroxy-10-(hydroxymethyl)-8,8,12,16-tetramethyl-3-[1-(2-methyl-1,3-thiazol-4-yl)prop-1-en-2-yl]-17-oxa-4-azabicyclo[14.1.0]heptadec-4-en-9-one = 3,4,5-trihydroxy-6-{[(16R)-5,7,11-trihydroxy-8,8,12,16-tetramethyl-3-[1-(2-methyl-1,3-thiazol-4-yl)prop-1-en-2-yl]-9-oxo-17-oxa-4-azabicyclo[14.1.0]heptadec-4-en-10-yl]methoxy}oxane-2-carboxylic acid
(1S,16R)-5,7,11-trihydroxy-10-(hydroxymethyl)-8,8,12,16-tetramethyl-3-[1-(2-methyl-1,3-thiazol-4-yl)prop-1-en-2-yl]-17-oxa-4-azabicyclo[14.1.0]heptadec-4-en-9-one = 6-{[(16S)-5,7-dihydroxy-10-(hydroxymethyl)-8,8,12,16-tetramethyl-3-[1-(2-methyl-1,3-thiazol-4-yl)prop-1-en-2-yl]-9-oxo-17-oxa-4-azabicyclo[14.1.0]heptadec-4-en-11-yl]oxy}-3,4,5-trihydroxyoxane-2-carboxylic acid
(1S,16R)-5,7,11-trihydroxy-10-(hydroxymethyl)-8,8,12,16-tetramethyl-3-[1-(2-methyl-1,3-thiazol-4-yl)prop-1-en-2-yl]-17-oxa-4-azabicyclo[14.1.0]heptadec-4-en-9-one = 6-{[(16R)-5,11-dihydroxy-10-(hydroxymethyl)-8,8,12,16-tetramethyl-3-[1-(2-methyl-1,3-thiazol-4-yl)prop-1-en-2-yl]-9-oxo-17-oxa-4-azabicyclo[14.1.0]heptadec-4-en-7-yl]oxy}-3,4,5-trihydroxyoxane-2-carboxylic acid
(1S,16R)-5,7,11-trihydroxy-10-(hydroxymethyl)-8,8,12,16-tetramethyl-3-[1-(2-methyl-1,3-thiazol-4-yl)prop-1-en-2-yl]-17-oxa-4-azabicyclo[14.1.0]heptadec-4-en-9-one = {[(16R)-5,7,11-trihydroxy-8,8,12,16-tetramethyl-3-[1-(2-methyl-1,3-thiazol-4-yl)prop-1-en-2-yl]-9-oxo-17-oxa-4-azabicyclo[14.1.0]heptadec-4-en-10-yl]methoxy}sulfonic acid
(1S,16R)-5,7,11-trihydroxy-10-(hydroxymethyl)-8,8,12,16-tetramethyl-3-[1-(2-methyl-1,3-thiazol-4-yl)prop-1-en-2-yl]-17-oxa-4-azabicyclo[14.1.0]heptadec-4-en-9-one = [(16R)-5,7-dihydroxy-10-(hydroxymethyl)-8,8,12,16-tetramethyl-3-[1-(2-methyl-1,3-thiazol-4-yl)prop-1-en-2-yl]-9-oxo-17-oxa-4-azabicyclo[14.1.0]heptadec-4-en-11-yl]oxidanesulfonic acid
(1S,16R)-5,7,11-trihydroxy-10-(hydroxymethyl)-8,8,12,16-tetramethyl-3-[1-(2-methyl-1,3-thiazol-4-yl)prop-1-en-2-yl]-17-oxa-4-azabicyclo[14.1.0]heptadec-4-en-9-one = [(16R)-5,11-dihydroxy-10-(hydroxymethyl)-8,8,12,16-tetramethyl-3-[1-(2-methyl-1,3-thiazol-4-yl)prop-1-en-2-yl]-9-oxo-17-oxa-4-azabicyclo[14.1.0]heptadec-4-en-7-yl]oxidanesulfonic acid
(1S,16R)-5,7,11-trihydroxy-8-(hydroxymethyl)-8,10,12,16-tetramethyl-3-[1-(2-methyl-1,3-thiazol-4-yl)prop-1-en-2-yl]-17-oxa-4-azabicyclo[14.1.0]heptadec-4-en-9-one = 3,4,5-trihydroxy-6-{[(16R)-5,7,11-trihydroxy-8,10,12,16-tetramethyl-3-[1-(2-methyl-1,3-thiazol-4-yl)prop-1-en-2-yl]-9-oxo-17-oxa-4-azabicyclo[14.1.0]heptadec-4-en-8-yl]methoxy}oxane-2-carboxylic acid
(1S,16R)-5,7,11-trihydroxy-8-(hydroxymethyl)-8,10,12,16-tetramethyl-3-[1-(2-methyl-1,3-thiazol-4-yl)prop-1-en-2-yl]-17-oxa-4-azabicyclo[14.1.0]heptadec-4-en-9-one = 6-{[(16R)-5,7-dihydroxy-8-(hydroxymethyl)-8,10,12,16-tetramethyl-3-[1-(2-methyl-1,3-thiazol-4-yl)prop-1-en-2-yl]-9-oxo-17-oxa-4-azabicyclo[14.1.0]heptadec-4-en-11-yl]oxy}-3,4,5-trihydroxyoxane-2-carboxylic acid
(1S,16R)-5,7,11-trihydroxy-8-(hydroxymethyl)-8,10,12,16-tetramethyl-3-[1-(2-methyl-1,3-thiazol-4-yl)prop-1-en-2-yl]-17-oxa-4-azabicyclo[14.1.0]heptadec-4-en-9-one = 6-{[(16R)-5,11-dihydroxy-8-(hydroxymethyl)-8,10,12,16-tetramethyl-3-[1-(2-methyl-1,3-thiazol-4-yl)prop-1-en-2-yl]-9-oxo-17-oxa-4-azabicyclo[14.1.0]heptadec-4-en-7-yl]oxy}-3,4,5-trihydroxyoxane-2-carboxylic acid
(1S,16R)-5,7,11-trihydroxy-8-(hydroxymethyl)-8,10,12,16-tetramethyl-3-[1-(2-methyl-1,3-thiazol-4-yl)prop-1-en-2-yl]-17-oxa-4-azabicyclo[14.1.0]heptadec-4-en-9-one = {[(16R)-5,7,11-trihydroxy-8,10,12,16-tetramethyl-3-[1-(2-methyl-1,3-thiazol-4-yl)prop-1-en-2-yl]-9-oxo-17-oxa-4-azabicyclo[14.1.0]heptadec-4-en-8-yl]methoxy}sulfonic acid
(1S,16R)-5,7,11-trihydroxy-8-(hydroxymethyl)-8,10,12,16-tetramethyl-3-[1-(2-methyl-1,3-thiazol-4-yl)prop-1-en-2-yl]-17-oxa-4-azabicyclo[14.1.0]heptadec-4-en-9-one = [(16R)-5,7-dihydroxy-8-(hydroxymethyl)-8,10,12,16-tetramethyl-3-[1-(2-methyl-1,3-thiazol-4-yl)prop-1-en-2-yl]-9-oxo-17-oxa-4-azabicyclo[14.1.0]heptadec-4-en-11-yl]oxidanesulfonic acid
(1S,16R)-5,7,11-trihydroxy-8-(hydroxymethyl)-8,10,12,16-tetramethyl-3-[1-(2-methyl-1,3-thiazol-4-yl)prop-1-en-2-yl]-17-oxa-4-azabicyclo[14.1.0]heptadec-4-en-9-one = [(16R)-5,11-dihydroxy-8-(hydroxymethyl)-8,10,12,16-tetramethyl-3-[1-(2-methyl-1,3-thiazol-4-yl)prop-1-en-2-yl]-9-oxo-17-oxa-4-azabicyclo[14.1.0]heptadec-4-en-7-yl]oxidanesulfonic acid
(1S,16S)-5,7,11-trihydroxy-16-(hydroxymethyl)-8,8,10,12-tetramethyl-3-[1-(2-methyl-1,3-thiazol-4-yl)prop-1-en-2-yl]-17-oxa-4-azabicyclo[14.1.0]heptadec-4-en-9-one = 3,4,5-trihydroxy-6-{[(16S)-5,7,11-trihydroxy-8,8,10,12-tetramethyl-3-[1-(2-methyl-1,3-thiazol-4-yl)prop-1-en-2-yl]-9-oxo-17-oxa-4-azabicyclo[14.1.0]heptadec-4-en-16-yl]methoxy}oxane-2-carboxylic acid
(1S,16S)-5,7,11-trihydroxy-16-(hydroxymethyl)-8,8,10,12-tetramethyl-3-[1-(2-methyl-1,3-thiazol-4-yl)prop-1-en-2-yl]-17-oxa-4-azabicyclo[14.1.0]heptadec-4-en-9-one = 6-{[(16R)-5,7-dihydroxy-16-(hydroxymethyl)-8,8,10,12-tetramethyl-3-[1-(2-methyl-1,3-thiazol-4-yl)prop-1-en-2-yl]-9-oxo-17-oxa-4-azabicyclo[14.1.0]heptadec-4-en-11-yl]oxy}-3,4,5-trihydroxyoxane-2-carboxylic acid
(1S,16S)-5,7,11-trihydroxy-16-(hydroxymethyl)-8,8,10,12-tetramethyl-3-[1-(2-methyl-1,3-thiazol-4-yl)prop-1-en-2-yl]-17-oxa-4-azabicyclo[14.1.0]heptadec-4-en-9-one = 6-{[(16S)-5,11-dihydroxy-16-(hydroxymethyl)-8,8,10,12-tetramethyl-3-[1-(2-methyl-1,3-thiazol-4-yl)prop-1-en-2-yl]-9-oxo-17-oxa-4-azabicyclo[14.1.0]heptadec-4-en-7-yl]oxy}-3,4,5-trihydroxyoxane-2-carboxylic acid
(1S,16S)-5,7,11-trihydroxy-16-(hydroxymethyl)-8,8,10,12-tetramethyl-3-[1-(2-methyl-1,3-thiazol-4-yl)prop-1-en-2-yl]-17-oxa-4-azabicyclo[14.1.0]heptadec-4-en-9-one = {[(16S)-5,7,11-trihydroxy-8,8,10,12-tetramethyl-3-[1-(2-methyl-1,3-thiazol-4-yl)prop-1-en-2-yl]-9-oxo-17-oxa-4-azabicyclo[14.1.0]heptadec-4-en-16-yl]methoxy}sulfonic acid
(1S,16S)-5,7,11-trihydroxy-16-(hydroxymethyl)-8,8,10,12-tetramethyl-3-[1-(2-methyl-1,3-thiazol-4-yl)prop-1-en-2-yl]-17-oxa-4-azabicyclo[14.1.0]heptadec-4-en-9-one = [(16S)-5,7-dihydroxy-16-(hydroxymethyl)-8,8,10,12-tetramethyl-3-[1-(2-methyl-1,3-thiazol-4-yl)prop-1-en-2-yl]-9-oxo-17-oxa-4-azabicyclo[14.1.0]heptadec-4-en-11-yl]oxidanesulfonic acid
(1S,16S)-5,7,11-trihydroxy-16-(hydroxymethyl)-8,8,10,12-tetramethyl-3-[1-(2-methyl-1,3-thiazol-4-yl)prop-1-en-2-yl]-17-oxa-4-azabicyclo[14.1.0]heptadec-4-en-9-one = [(16S)-5,11-dihydroxy-16-(hydroxymethyl)-8,8,10,12-tetramethyl-3-[1-(2-methyl-1,3-thiazol-4-yl)prop-1-en-2-yl]-9-oxo-17-oxa-4-azabicyclo[14.1.0]heptadec-4-en-7-yl]oxidanesulfonic acid
(1S,16R)-5,7,11-trihydroxy-12-(hydroxymethyl)-8,8,10,16-tetramethyl-3-[1-(2-methyl-1,3-thiazol-4-yl)prop-1-en-2-yl]-17-oxa-4-azabicyclo[14.1.0]heptadec-4-en-9-one = 3,4,5-trihydroxy-6-{[(16R)-5,7,11-trihydroxy-8,8,10,16-tetramethyl-3-[1-(2-methyl-1,3-thiazol-4-yl)prop-1-en-2-yl]-9-oxo-17-oxa-4-azabicyclo[14.1.0]heptadec-4-en-12-yl]methoxy}oxane-2-carboxylic acid
(1S,16R)-5,7,11-trihydroxy-12-(hydroxymethyl)-8,8,10,16-tetramethyl-3-[1-(2-methyl-1,3-thiazol-4-yl)prop-1-en-2-yl]-17-oxa-4-azabicyclo[14.1.0]heptadec-4-en-9-one = 6-{[(16S)-5,7-dihydroxy-12-(hydroxymethyl)-8,8,10,16-tetramethyl-3-[1-(2-methyl-1,3-thiazol-4-yl)prop-1-en-2-yl]-9-oxo-17-oxa-4-azabicyclo[14.1.0]heptadec-4-en-11-yl]oxy}-3,4,5-trihydroxyoxane-2-carboxylic acid
(1S,16R)-5,7,11-trihydroxy-12-(hydroxymethyl)-8,8,10,16-tetramethyl-3-[1-(2-methyl-1,3-thiazol-4-yl)prop-1-en-2-yl]-17-oxa-4-azabicyclo[14.1.0]heptadec-4-en-9-one = 6-{[(16R)-5,11-dihydroxy-12-(hydroxymethyl)-8,8,10,16-tetramethyl-3-[1-(2-methyl-1,3-thiazol-4-yl)prop-1-en-2-yl]-9-oxo-17-oxa-4-azabicyclo[14.1.0]heptadec-4-en-7-yl]oxy}-3,4,5-trihydroxyoxane-2-carboxylic acid
(1S,16R)-5,7,11-trihydroxy-12-(hydroxymethyl)-8,8,10,16-tetramethyl-3-[1-(2-methyl-1,3-thiazol-4-yl)prop-1-en-2-yl]-17-oxa-4-azabicyclo[14.1.0]heptadec-4-en-9-one = {[(16R)-5,7,11-trihydroxy-8,8,10,16-tetramethyl-3-[1-(2-methyl-1,3-thiazol-4-yl)prop-1-en-2-yl]-9-oxo-17-oxa-4-azabicyclo[14.1.0]heptadec-4-en-12-yl]methoxy}sulfonic acid
(1S,16R)-5,7,11-trihydroxy-12-(hydroxymethyl)-8,8,10,16-tetramethyl-3-[1-(2-methyl-1,3-thiazol-4-yl)prop-1-en-2-yl]-17-oxa-4-azabicyclo[14.1.0]heptadec-4-en-9-one = [(16R)-5,7-dihydroxy-12-(hydroxymethyl)-8,8,10,16-tetramethyl-3-[1-(2-methyl-1,3-thiazol-4-yl)prop-1-en-2-yl]-9-oxo-17-oxa-4-azabicyclo[14.1.0]heptadec-4-en-11-yl]oxidanesulfonic acid
(1S,16R)-5,7,11-trihydroxy-12-(hydroxymethyl)-8,8,10,16-tetramethyl-3-[1-(2-methyl-1,3-thiazol-4-yl)prop-1-en-2-yl]-17-oxa-4-azabicyclo[14.1.0]heptadec-4-en-9-one = [(16R)-5,11-dihydroxy-12-(hydroxymethyl)-8,8,10,16-tetramethyl-3-[1-(2-methyl-1,3-thiazol-4-yl)prop-1-en-2-yl]-9-oxo-17-oxa-4-azabicyclo[14.1.0]heptadec-4-en-7-yl]oxidanesulfonic acid
(1S,16R)-5,7,11-trihydroxy-8,8,12,16-tetramethyl-3-[1-(2-methyl-1,3-thiazol-4-yl)prop-1-en-2-yl]-10-methylidene-17-oxa-4-azabicyclo[14.1.0]heptadec-4-en-9-one = 6-{[(16S)-5,7-dihydroxy-8,8,12,16-tetramethyl-3-[1-(2-methyl-1,3-thiazol-4-yl)prop-1-en-2-yl]-10-methylidene-9-oxo-17-oxa-4-azabicyclo[14.1.0]heptadec-4-en-11-yl]oxy}-3,4,5-trihydroxyoxane-2-carboxylic acid
(1S,16R)-5,7,11-trihydroxy-8,8,12,16-tetramethyl-3-[1-(2-methyl-1,3-thiazol-4-yl)prop-1-en-2-yl]-10-methylidene-17-oxa-4-azabicyclo[14.1.0]heptadec-4-en-9-one = 6-{[(16R)-5,11-dihydroxy-8,8,12,16-tetramethyl-3-[1-(2-methyl-1,3-thiazol-4-yl)prop-1-en-2-yl]-10-methylidene-9-oxo-17-oxa-4-azabicyclo[14.1.0]heptadec-4-en-7-yl]oxy}-3,4,5-trihydroxyoxane-2-carboxylic acid
(1S,16R)-5,7,11-trihydroxy-8,8,12,16-tetramethyl-3-[1-(2-methyl-1,3-thiazol-4-yl)prop-1-en-2-yl]-10-methylidene-17-oxa-4-azabicyclo[14.1.0]heptadec-4-en-9-one = [(16R)-5,7-dihydroxy-8,8,12,16-tetramethyl-3-[1-(2-methyl-1,3-thiazol-4-yl)prop-1-en-2-yl]-10-methylidene-9-oxo-17-oxa-4-azabicyclo[14.1.0]heptadec-4-en-11-yl]oxidanesulfonic acid
(1S,16R)-5,7,11-trihydroxy-8,8,12,16-tetramethyl-3-[1-(2-methyl-1,3-thiazol-4-yl)prop-1-en-2-yl]-10-methylidene-17-oxa-4-azabicyclo[14.1.0]heptadec-4-en-9-one = [(16R)-5,11-dihydroxy-8,8,12,16-tetramethyl-3-[1-(2-methyl-1,3-thiazol-4-yl)prop-1-en-2-yl]-10-methylidene-9-oxo-17-oxa-4-azabicyclo[14.1.0]heptadec-4-en-7-yl]oxidanesulfonic acid
(1S,16R)-5,7,11-trihydroxy-8,8,10,16-tetramethyl-3-[1-(2-methyl-1,3-thiazol-4-yl)prop-1-en-2-yl]-12-methylidene-17-oxa-4-azabicyclo[14.1.0]heptadec-4-en-9-one = 6-{[(16S)-5,7-dihydroxy-8,8,10,16-tetramethyl-3-[1-(2-methyl-1,3-thiazol-4-yl)prop-1-en-2-yl]-12-methylidene-9-oxo-17-oxa-4-azabicyclo[14.1.0]heptadec-4-en-11-yl]oxy}-3,4,5-trihydroxyoxane-2-carboxylic acid
(1S,16R)-5,7,11-trihydroxy-8,8,10,16-tetramethyl-3-[1-(2-methyl-1,3-thiazol-4-yl)prop-1-en-2-yl]-12-methylidene-17-oxa-4-azabicyclo[14.1.0]heptadec-4-en-9-one = 6-{[(16R)-5,11-dihydroxy-8,8,10,16-tetramethyl-3-[1-(2-methyl-1,3-thiazol-4-yl)prop-1-en-2-yl]-12-methylidene-9-oxo-17-oxa-4-azabicyclo[14.1.0]heptadec-4-en-7-yl]oxy}-3,4,5-trihydroxyoxane-2-carboxylic acid
(1S,16R)-5,7,11-trihydroxy-8,8,10,16-tetramethyl-3-[1-(2-methyl-1,3-thiazol-4-yl)prop-1-en-2-yl]-12-methylidene-17-oxa-4-azabicyclo[14.1.0]heptadec-4-en-9-one = [(16R)-5,7-dihydroxy-8,8,10,16-tetramethyl-3-[1-(2-methyl-1,3-thiazol-4-yl)prop-1-en-2-yl]-12-methylidene-9-oxo-17-oxa-4-azabicyclo[14.1.0]heptadec-4-en-11-yl]oxidanesulfonic acid
(1S,16R)-5,7,11-trihydroxy-8,8,10,16-tetramethyl-3-[1-(2-methyl-1,3-thiazol-4-yl)prop-1-en-2-yl]-12-methylidene-17-oxa-4-azabicyclo[14.1.0]heptadec-4-en-9-one = [(16R)-5,11-dihydroxy-8,8,10,16-tetramethyl-3-[1-(2-methyl-1,3-thiazol-4-yl)prop-1-en-2-yl]-12-methylidene-9-oxo-17-oxa-4-azabicyclo[14.1.0]heptadec-4-en-7-yl]oxidanesulfonic acid
(1S,16R)-5,6,7,11-tetrahydroxy-8,8,10,12,16-pentamethyl-3-[1-(2-methyl-1,3-thiazol-4-yl)prop-1-en-2-yl]-17-oxa-4-azabicyclo[14.1.0]heptadec-4-en-9-one = 3,4,5-trihydroxy-6-{[(16R)-5,7,11-trihydroxy-8,8,10,12,16-pentamethyl-3-[1-(2-methyl-1,3-thiazol-4-yl)prop-1-en-2-yl]-9-oxo-17-oxa-4-azabicyclo[14.1.0]heptadec-4-en-6-yl]oxy}oxane-2-carboxylic acid
(1S,16R)-5,6,7,11-tetrahydroxy-8,8,10,12,16-pentamethyl-3-[1-(2-methyl-1,3-thiazol-4-yl)prop-1-en-2-yl]-17-oxa-4-azabicyclo[14.1.0]heptadec-4-en-9-one = 3,4,5-trihydroxy-6-{[(16R)-5,6,7-trihydroxy-8,8,10,12,16-pentamethyl-3-[1-(2-methyl-1,3-thiazol-4-yl)prop-1-en-2-yl]-9-oxo-17-oxa-4-azabicyclo[14.1.0]heptadec-4-en-11-yl]oxy}oxane-2-carboxylic acid
(1S,16R)-5,6,7,11-tetrahydroxy-8,8,10,12,16-pentamethyl-3-[1-(2-methyl-1,3-thiazol-4-yl)prop-1-en-2-yl]-17-oxa-4-azabicyclo[14.1.0]heptadec-4-en-9-one = 3,4,5-trihydroxy-6-{[(16S)-5,6,11-trihydroxy-8,8,10,12,16-pentamethyl-3-[1-(2-methyl-1,3-thiazol-4-yl)prop-1-en-2-yl]-9-oxo-17-oxa-4-azabicyclo[14.1.0]heptadec-4-en-7-yl]oxy}oxane-2-carboxylic acid
(1S,16R)-5,6,7,11-tetrahydroxy-8,8,10,12,16-pentamethyl-3-[1-(2-methyl-1,3-thiazol-4-yl)prop-1-en-2-yl]-17-oxa-4-azabicyclo[14.1.0]heptadec-4-en-9-one = 2-amino-4-({1-[(carboxymethyl)-C-hydroxycarbonimidoyl]-2-{[(5R)-5,10,14,15,16-pentahydroxy-5,9,11,13,13-pentamethyl-2-[1-(2-methyl-1,3-thiazol-4-yl)prop-1-en-2-yl]-12-oxo-1-azacyclohexadec-1(16)-en-4-yl]sulfanyl}ethyl}-C-hydroxycarbonimidoyl)butanoic acid
(1S,16R)-5,6,7,11-tetrahydroxy-8,8,10,12,16-pentamethyl-3-[1-(2-methyl-1,3-thiazol-4-yl)prop-1-en-2-yl]-17-oxa-4-azabicyclo[14.1.0]heptadec-4-en-9-one = 2-amino-4-({1-[(carboxymethyl)-C-hydroxycarbonimidoyl]-2-({4,10,14,15,16-pentahydroxy-5,9,11,13,13-pentamethyl-2-[1-(2-methyl-1,3-thiazol-4-yl)prop-1-en-2-yl]-12-oxo-1-azacyclohexadec-1(16)-en-5-yl}sulfanyl)ethyl}-C-hydroxycarbonimidoyl)butanoic acid
(1S,16R)-5,6,7,11-tetrahydroxy-8,8,10,12,16-pentamethyl-3-[1-(2-methyl-1,3-thiazol-4-yl)prop-1-en-2-yl]-17-oxa-4-azabicyclo[14.1.0]heptadec-4-en-9-one = [(16R)-5,7,11-trihydroxy-8,8,10,12,16-pentamethyl-3-[1-(2-methyl-1,3-thiazol-4-yl)prop-1-en-2-yl]-9-oxo-17-oxa-4-azabicyclo[14.1.0]heptadec-4-en-6-yl]oxidanesulfonic acid
(1S,16R)-5,6,7,11-tetrahydroxy-8,8,10,12,16-pentamethyl-3-[1-(2-methyl-1,3-thiazol-4-yl)prop-1-en-2-yl]-17-oxa-4-azabicyclo[14.1.0]heptadec-4-en-9-one = [(16R)-5,6,7-trihydroxy-8,8,10,12,16-pentamethyl-3-[1-(2-methyl-1,3-thiazol-4-yl)prop-1-en-2-yl]-9-oxo-17-oxa-4-azabicyclo[14.1.0]heptadec-4-en-11-yl]oxidanesulfonic acid
(1S,16R)-5,6,7,11-tetrahydroxy-8,8,10,12,16-pentamethyl-3-[1-(2-methyl-1,3-thiazol-4-yl)prop-1-en-2-yl]-17-oxa-4-azabicyclo[14.1.0]heptadec-4-en-9-one = [(16R)-5,6,11-trihydroxy-8,8,10,12,16-pentamethyl-3-[1-(2-methyl-1,3-thiazol-4-yl)prop-1-en-2-yl]-9-oxo-17-oxa-4-azabicyclo[14.1.0]heptadec-4-en-7-yl]oxidanesulfonic acid
3,4,5-trihydroxy-6-[2-(methoxymethyl)-5-(3,5,7-trihydroxy-3,4-dihydro-2H-1-benzopyran-2-yl)phenoxy]oxane-2-carboxylic acid = 6-[(2-{3-[(6-carboxy-3,4,5-trihydroxyoxan-2-yl)oxy]-4-(methoxymethyl)phenyl}-3,5-dihydroxy-3,4-dihydro-2H-1-benzopyran-7-yl)oxy]-3,4,5-trihydroxyoxane-2-carboxylic acid
6-{[2-(4-ethyl-3-hydroxyphenyl)-3,5-dihydroxy-3,4-dihydro-2H-1-benzopyran-7-yl]oxy}-3,4,5-trihydroxyoxane-2-carboxylic acid = 6-[(2-{3-[(6-carboxy-3,4,5-trihydroxyoxan-2-yl)oxy]-4-ethylphenyl}-3,5-dihydroxy-3,4-dihydro-2H-1-benzopyran-7-yl)oxy]-3,4,5-trihydroxyoxane-2-carboxylic acid
6-{[2-(4-ethyl-3-hydroxyphenyl)-3,5-dihydroxy-3,4-dihydro-2H-1-benzopyran-7-yl]oxy}-3,4,5-trihydroxyoxane-2-carboxylic acid = 6-({2-[4-ethyl-3-(sulfooxy)phenyl]-3,5-dihydroxy-3,4-dihydro-2H-1-benzopyran-7-yl}oxy)-3,4,5-trihydroxyoxane-2-carboxylic acid
6-[4-(5,7-dihydroxy-4-oxo-3,4-dihydro-2H-1-benzopyran-2-yl)phenoxy]-3,4,5-trihydroxyoxane-2-carboxylic acid = 6-(4-{7-[(6-carboxy-3,4,5-trihydroxyoxan-2-yl)oxy]-5-hydroxy-4-oxo-3,4-dihydro-2H-1-benzopyran-2-yl}phenoxy)-3,4,5-trihydroxyoxane-2-carboxylic acid
6-[4-(5,7-dihydroxy-4-oxo-3,4-dihydro-2H-1-benzopyran-2-yl)phenoxy]-3,4,5-trihydroxyoxane-2-carboxylic acid = 6-(4-{5-[(6-carboxy-3,4,5-trihydroxyoxan-2-yl)oxy]-7-hydroxy-4-oxo-3,4-dihydro-2H-1-benzopyran-2-yl}phenoxy)-3,4,5-trihydroxyoxane-2-carboxylic acid
2-{[5,7-dihydroxy-2-(4-hydroxy-3-methoxyphenyl)-5H-chromen-3-yl]oxy}-6-(hydroxymethyl)oxane-3,4,5-triol = 3,4,5-trihydroxy-6-{[7-hydroxy-2-(4-hydroxy-3-methoxyphenyl)-3-{[3,4,5-trihydroxy-6-(hydroxymethyl)oxan-2-yl]oxy}-8aH-chromen-5-yl]oxy}oxane-2-carboxylic acid